14-phenylpropoxymetopon
Rattus norvegicus, Comparative Toxicogenomics Database, MeSH C478565

14-phenylpropoxymetopon binds to protein:
- Oprd1, Oprm1 (PMID 21235243)
